A compound

## Properties
- Formula: C20H27N3O3
- Exact mass: 357.2052
- Mol weight: 357.45

## Classification
- Narcotics and psychotropics in Japan [br08308.html] > Narcotics by Cabinet Order Article 1 (163 substances)

Name of this compound: MDMB-4EN-PINACA
KEGG compound C22788
Also called: Methyl (2S)-3,3-dimethyl-2-[1-(pent-4-en-1-yl)-1H-indazole-3-carboxamido]butanoate

## Cross-references
- CAS: 2504100-70-1
- PubChem: 497620143
